Caption: Schematic diagram of folate metabolic pathway.
Paper: Deletion of nudB Causes Increased Susceptibility to Antifolates in Escherichia coli and Salmonella enterica. Kun Li, et al. Antimicrob Agents Chemother. 2017 May;61(5):e02378-16. PMC5404538, F3
Pathway figure: Schematic diagram of folate metabolic pathway
